Automatic matches of the figure's words to Homo sapiens gene names (unchecked): NPY, SNAP25, TH, PNMT, CADPS, DBH

Caption: A schematic model showing the existence of distinct secretory pathways in pheochromocytoma. Insets indicate magnifications of secretory granules to illustrate the catecholamine biosynthetic pathways and catecholamine regulated secretory pathways where annexin A7, rabphilin 3A, synaptotagmin play an important role. Continuous secretory pathways is Ca2+-independent, rapid, and continuous; regulated secretory pathway is Ca2+- and a storage pool-dependent and intermittent. Abbreviations: TYR, tyrosine; DOPA, dihydroxyphenylalanine; DA, dopamine; NE, norepinephrine; EPI, epinephrine; AADC, aromatic L-amino acid decarboxylase; PNMT: phenylethanolamine N-methyltransferase; VAMP: vesicle-associated membrane protein; Rab: member of RAS oncogene family; CADPS: Ca2+-dependent secretion activator; CALM: calmodulin; SNAP: synaptosomal-associated protein. Adapted from Eisenhofer et al. ().
Paper: PHEOCHROMOCYTOMA: A CATECHOLAMINE AND OXIDATIVE STRESS DISORDER. Karel Pacak. Endocr Regul. ;45(2):65-90. PMC3414427, F3
Pathway figure: Schematic model showing the existence of distinct secretory pathways in pheochromocytoma
